threitol
Rattus norvegicus, Comparative Toxicogenomics Database, MeSH C003460

Effects on cell and tissue processes:
- [Vitamin E affects regulation of metabolic process] which results in decreased abundance of threitol, in Serum (PMID 28923436)
